The possible mechanisms used by M
Notch Signaling Pathway Expression in the Skin of Leprosy Patients: Association With Skin and Neural Damage. Héctor Serrano-Coll, et al. Front Immunol. 2020;11:368. PMC7096478, Figure 8

Hypothetical model of the possible mechanisms used by M. leprae to modulate the expression of the Notch signaling pathway in eccrine cells and their consequences. This figure shows how M. leprae could reduce the expression of Hes-1 in the eccrine cells. This would block the activation of STAT3 and the function of the stem cells located in this cutaneous annex. This effect could be partially mitigated by Runx-1. In addition, the reduction of the expression of Hes-1 could be associated with the reduction of sweat secretion, probably because the inhibition of the expression of the Best-2 channels, with a consequent reduction of secretion of antimicrobial peptides (cathelicidin LL-37) and cytokines (IL-31), could promote the proliferation of M. leprae and the interaction host-pathogen.

Candidate Homo sapiens genes, from OCR of the figure and alias matching: JAG1, BEST2, RUNX1
